Possible Homo sapiens genes, matched automatically to the figure's text: FURIN, TMPRSS2, ACE2, ACE

Caption: - Proposed mechanism of endotheliitis. The endothelium maintains homeostasis, regulating systemic blood flow tissue perfusion in conjunction with smooth muscle cells and pericytes, promoting vasodilation, regulation of vascular permeability, and controlling antithrombotic and immune effects. Viral infection primarily affects vascular endothelial cells, epithelial cells, and pulmonary macrophages, causing hyper inflammation and attenuated antiviral responses. There is evidence for the pre-activation of virions by the proprotein convertase Furin during entry into host cells. Dysregulation in the renin-angiotensin-aldosterone system and the bradykinin-kallikrein pathway leads to downregulation of ACE2, resulting from ADAM17-mediated seeding. Angiotensin II promotes microvascular thrombosis, coagulopathy, and hypofibrinolysis, subsequently recruiting inflammatory mediators.
Paper: Endotheliitis, Shunts, and Ventilation–Perfusion Mismatch in Coronavirus Disease 2019: A Literature Review of Disease Mechanisms. Francisco J. González-Ruiz, et al. Ann Med Surg (Lond). 2022 May 17 ;78:103820. PMC9112604, F3
Pathway figure: Endotheliitis, Shunts, and Ventilation–Perfusion Mismatch in Coronavirus Disease 2019: A Literature Review of Disease Mechanisms
